Naphthyl-2-methylene-succinyl-CoA (cpd09820) in ModelSEED biochemistry

formula C36H41N7O19P3S, charge -5, mass 1001.0; SMILES CC(C)(COP(=O)([O-])OP(=O)([O-])OC[C@H]1O[C@@H](n2cnc3c(N)ncnc32)[C@H](O)[C@@H]1OP(=O)([O-])[O-])[C@@H](O)C(=O)NCCC(=O)NCCSC(=O)/C(=C/c1ccc2ccccc2c1)CC(=O)[O-]; InChIKey GZNYDKAZGJZRED-UJLOWQRRSA-I

KEGG C14117

Formed in:
- Naphthyl-2-methyl-succinyl-CoA <=> 2 H+ + Naphthyl-2-methylene-succinyl-CoA (rxn04714, EC 1.3.99.-)
Consumed in:
- H2O + Naphthyl-2-methylene-succinyl-CoA <=> Naphthyl-2-hydroxymethyl-succinyl CoA (rxn04715, EC 4.2.1.-)